# O55-antigen biosynthesis beta-1,3-galactosyltransferase
KEGG ortholog K23230
Symbol: wbgO

Pathways:
O-Antigen repeat unit biosynthesis (map00542)

Functional classification:
KEGG Orthology (KO) > Brite Hierarchies > Protein families: metabolism > Lipopolysaccharide biosynthesis proteins
Lipopolysaccharide biosynthesis proteins > O-antigen repeat unit

Cross-references:
COG: COG0463
CAZy: GT2

References:
Wang L et al. The O-antigen gene cluster of Escherichia coli O55:H7 and identification of a new UDP-GlcNAc C4 epimerase gene. J Bacteriol 184:2620-5 (2002) doi:10.1128/JB.184.10.2620-2625.2002
Liu XW et al. Characterization and synthetic application of a novel beta1,3-galactosyltransferase from Escherichia coli O55:H7. Bioorg Med Chem 17:4910-5 (2009) doi:10.1016/j.bmc.2009.06.005
